# preQ1-II regulon

Organism: Streptococcus equi subsp. zooepidemicus MGCS10565
Source: RegPrecise 3
Regulator type: RNA regulatory element
Size: 1 genes in 1 operons
Method: comparative genomics reconstruction; positions are relative to the first gene's start codon

Regulated operons:
- queT. Element: ATGGTACAATGTAGG... at -115 (score 77). Genes: queT (Sez_0783): Substrate-specific component QueT (COG4708) of predicted queuosine-regulated ECF transporter.

Biological process: Queuosine biosynthesis
Effector: Pre-queuosine
Regulator family: RF01054
Regulog: preQ1-II - Streptococcaceae
